EC 1.14.11.53: mRNA N6-methyladenine demethylase (BRENDA) (part 1 of 2)
Reaction: N6-methyladenine in mRNA + 2-oxoglutarate + O2 = adenine in mRNA + formaldehyde + succinate + CO2
Class: Oxidoreductases > Acting on paired donors, with incorporation or reduction of molecular oxygen > With 2-oxoglutarate as one donor, and incorporation of one atom of oxygen into each donor
Synonyms: AlkB homolog 5, ALKBH10B, ALKBH5, ALKBH5 demethylase, ALKBH9B, alkylation repair homolog protein 5, fat mass and obesity-associated enzyme, fat mass and obesity-associated protein, FTO, m6A mRNA demethylase, m6A RNA demethylase, m6A-RNA demethylase, N6-methyladenosine demethylase, RNA N6-methyladenine demethylase

Jia, G.; Yang, C.G.; Yang, S.; Jian, X.; Yi, C.; Zhou, Z.; He, C. Oxidative demethylation of 3-methylthymine and 3-methyluracil in single-stranded DNA and RNA by mouse and human FTO (2008), FEBS Lett., 582, 3313-3319.
Organisms: Homo sapiens, Mus musculus
Protein: FTO (Q9C0B1) [Homo sapiens]; Fto (Q8BGW1) [Mus musculus]
Natural substrates and products: N6-methyladenine in mRNA + 2-oxoglutarate + O2 -> adenine in mRNA + formaldehyde + succinate + CO2 [Homo sapiens]
Substrates and products: very low activity toward repairing N1-methyladenine in 49 mer single-stranded DNA [Homo sapiens, Mus musculus]; N3-methylcytosine in single-stranded DNA + 2-oxoglutarate + O2 -> cytosine in single-stranded DNA + formaldehyde + succinate + CO2 (strong preference toward N3-methylthymine over N3-methylcytosine in single-stranded DNA) [Homo sapiens, Mus musculus]; N3-methylthymine in single-stranded DNA + 2-oxoglutarate + O2 -> thymine in single-stranded DNA + formaldehyde + succinate + CO2 (strong preference toward N3-methylthymine over N3-methylcytosine in single-stranded DNA. Negligible activities against N3-methylthymine in double-stranded DNA) [Homo sapiens, Mus musculus]; N3-methyluracil in single-stranded mRNA + 2-oxoglutarate + O2 -> uracil in single-stranded mRNA + formaldehyde + succinate + CO2 (2-fold preference for N3-methyluracil in single-stranded mRNA as the substrate over N3-methylthymine in single-stranded DNA. Slightly higher efficiency over that of N3-methylthymine in single-stranded DNA) [Homo sapiens, Mus musculus]
Metals and ions: Fe2+ (contains Fe2+) [Homo sapiens, Mus musculus]
Inhibitors (-): 2-oxoglutarate (at millimolar concentrations) [Homo sapiens, Mus musculus]
KM: 0.00095 mM for N3-methylthymine in single-stranded DNA (pH 6.0, 20°C) [Homo sapiens]; 0.00192 mM for N3-methylthymine in single-stranded DNA (pH 6.0, 20°C) [Mus musculus]; 0.00208 mM for N3-methyluracil in single-stranded mRNA (pH 6.0, 20°C) [Mus musculus]; 0.00851 mM for N3-methyluracil in single-stranded mRNA (pH 6.0, 20°C) [Homo sapiens]
kcat: 0.000117 s-1 for N3-methylthymine in single-stranded DNA (pH 6.0, 20°C) [Homo sapiens]; 0.00148 s-1 for N3-methylthymine in single-stranded DNA (pH 6.0, 20°C) [Mus musculus]; 0.0019 s-1 for N3-methyluracil in single-stranded mRNA (pH 6.0, 20°C) [Homo sapiens]; 0.0033 s-1 for N3-methyluracil in single-stranded mRNA (pH 6.0, 20°C) [Mus musculus]
kcat/KM: 0.223 mM-1 s-1 for N3-methyluracil in single-stranded mRNA (pH 6.0, 20°C) [Homo sapiens]; 0.77 mM-1 s-1 for N3-methylthymine in single-stranded DNA (pH 6.0, 20°C) [Mus musculus]; 1.23 mM-1 s-1 for N3-methylthymine in single-stranded DNA (pH 6.0, 20°C) [Homo sapiens]; 1.58 mM-1 s-1 for N3-methyluracil in single-stranded mRNA (pH 6.0, 20°C) [Mus musculus]
pH optimum: 6 (assay at) [Mus musculus]; 6 (demethylation of N3-methylthymine in single-stranded DNA and N3-methyluracil in single-stranded RNA) [Homo sapiens]
Temperature optimum: 20 °C (assay at) [Homo sapiens, Mus musculus]
Stability: the purified recombinant mRNA N6-methyladenine demethylase appears to be more stable than the purified recombinant murine mRNA N6-methyladenine demethylase in vitro [Homo sapiens, Mus musculus]
Cloning: expression in Escherichia coli BL21 Star (DE3) [Homo sapiens, Mus musculus]
Names used: FTO [Homo sapiens, Mus musculus]

Aik, W.; Scotti, J.S.; Choi, H.; Gong, L.; Demetriades, M.; Schofield, C.J.; McDonough, M.A. Structure of human RNA N6-methyladenine demethylase ALKBH5 provides insights into its mechanisms of nucleic acid recognition and demethylation (2014), Nucleic Acids Res., 42, 4741-4754.
Organisms: Homo sapiens
Protein: ALKBH5 (Q6P6C2)
Substrates and products: N6-methyladenine in mRNA + 2-oxoglutarate + O2 -> adenine in mRNA + formaldehyde + succinate + CO2
Inhibitors (-): (1-chloro-4-hydroxyisoquinoline-3-carbonyl)glycine
Function: physiological function (plays a role in spermatogenesis)
Expression: up-regulated (ALKBH5 is upregulated under hypoxia)
Crystal structure: ALKBH566292 is crystallized in sitting drops at 20°C by the vapour diffusion method in the presence of Mn2+ and (1-chloro-4-hydroxyisoquinoline-3-carbonyl)glycine. Crystallization drops contain 0.2 ml of a protein solution containing a final concentration of 10 mg/ml hexahistidine-tagged ALKBH566292, 0.5 mM MnCl2 and 2 mM IOX3 mixed with 0.1 ml of well solution containing 125 mM potassium nitrate and 15% (w/v) polyethylene glycol 3350. Crystals (size 100 x 50 x 50 mM) appeared after 3 months. Crystals are harvested using nylon loops and cryoprotected using well solution diluted with 25% (v/v) glycerol and flashcooled in liquid nitrogen. Crystal structure of human ALKBH5 (residues 66-292) to 2.0 A resolution. ALKBH566292 has a double-stranded beta-helix core fold. The active site metal is octahedrally coordinated by an HXD...H motif (comprising residues His204, Asp206 and His266) and three water molecules. ALKBH5 shares a nucleotide recognition lid and conserved active site residues with other ferrous iron-dependent nucleic acid oxygenase
Cloning: a plasmid with the vector backbone pNIC28-Bsa4 encoding a hexahistidine-tagged ALKBH566292 construct is transformed into Escherichia coli BL21 (DE3) cells
Names used: ALKBH5; RNA N6-methyladenine demethylase

Zhou, B.; Han, Z. Crystallization and preliminary X-ray diffraction of the RNA demethylase ALKBH5 (2013), Acta Crystallogr. Sect. F, 69, 1231-1234.
Organisms: Homo sapiens
Natural substrates and products: N6-methyladenine in mRNA + 2-oxoglutarate + O2 -> adenine in mRNA + formaldehyde + succinate + CO2
Subunits: x * 35000, SDS-PAGE; x * 33750, calculated from amino acid sequence
Molecular weight: 33750 Da; 35000 Da (x * 35000, SDS-PAGE)
Crystal structure: hanging drop vapor diffusion method, using 0.2 M ammonium citrate dibasic pH 5.1, 20% (w/v) PEG 3350
Purification: Ni-NTA His-Bind resin column chromatography, Source 15S column chromatography, and Superdex 200 gel filtration
Names used: ALKBH5

Zhu, C.; Yi, C. Switching demethylation activities between AlkB family RNA/DNA demethylases through exchange of active-site residues (2014), Angew. Chem. Int. Ed. Engl., 53, 3659-3662.
Organisms: Homo sapiens
Natural substrates and products: N6-methyladenine in mRNA + 2-oxoglutarate + O2 -> adenine in mRNA + formaldehyde + succinate + CO2
KM: 0.00166 mM for N6-methyladenine in mRNA (pH and temperature not specified in the publication)
kcat: 0.0029 s-1 for N6-methyladenine in mRNA (pH and temperature not specified in the publication)
kcat/KM: 1.75 mM-1 s-1 for N6-methyladenine in mRNA (pH and temperature not specified in the publication)
Variants: I209D (the mutant shows decreased activity compared to the wild type enzyme); I209E (the mutant shows decreased activity compared to the wild type enzyme)
Names used: ALKBH5

Liu, K.; Ding, Y.; Ye, W.; Liu, Y.; Yang, J.; Liu, J.; Qi, C. Structural and functional characterization of the proteins responsible for N6-methyladenosine modification and recognition (2016), Curr. Protein Pept. Sci., 17, 306-318.
Organisms: Homo sapiens
Natural substrates and products: N6-methyladenine in mRNA + 2-oxoglutarate + O2 -> adenine in mRNA + formaldehyde + succinate + CO2 (m6A modification preferentially appears after G in the conserved motif RRm6ACH (R is A/G and H is A/C/U))
Names used: AlkB homolog 5; ALKBH5

Chen, W.; Zhang, L.; Zheng, G.; Fu, Y.; Ji, Q.; Liu, F.; Chen, H.; He, C. Crystal structure of the RNA demethylase ALKBH5 from zebrafish (2014), FEBS Lett., 588, 892-898.
Organisms: Danio rerio
Protein: alkbh5 (Q08BA6)
Natural substrates and products: N6-methyladenine in mRNA + 2-oxoglutarate + O2 -> adenine in mRNA + formaldehyde + succinate + CO2
Substrates and products: N6-methyladenine in mRNA + 2-oxoglutarate + O2 -> adenine in mRNA + formaldehyde + succinate + CO2
Crystal structure: in complex with manganese(II) and 2-oxoglutarate, sitting drop vapor diffusion method, using 0.2 M sodium iodide, pH 7.0, 20% (w/v) polyethylene glycol 3350
Purification: Ni-NTA column chromatography, MonoS column chromatography, and Superdex 200 gel filtration
Names used: ALKBH5; m6A RNA demethylase

Landfors, M.; Nakken, S.; Fusser, M.; Dahl, J.A.; Klungland, A.; Fedorcsak, P. Sequencing of FTO and ALKBH5 in men undergoing infertility work-up identifies an infertility-associated variant and two missense mutations (2016), Fertil. Steril., 105, 1170-1179.
Organisms: Homo sapiens
Natural substrates and products: N6-methyladenine in mRNA + 2-oxoglutarate + O2 -> adenine in mRNA + formaldehyde + succinate + CO2
Metals and ions: Fe2+ (required)
Localisation: nucleus
Source tissue: testis
Names used: ALKBH5

Feng, C.; Liu, Y.; Wang, G.; Deng, Z.; Zhang, Q.; Wu, W.; Tong, Y.; Cheng, C.; Chen, Z. Crystal structures of the human RNA demethylase Alkbh5 reveal basis for substrate recognition (2014), J. Biol. Chem., 289, 11571-11583.
Organisms: Homo sapiens
Protein: ALKBH5 (Q6P6C2) (fragment)
Substrates and products: N6-methyladenine in single-stranded DNA oligonucleotide + 2-oxoglutarate + O2 -> adenine in single-stranded DNA oligonucleotide + formaldehyde + succinate + CO2
Inhibitors (-): citrate (less effective inhibitor); N-oxalylglycine; Pyridine 2,4-dicarboxylate (moderate inhibitor); succinate
IC50: 0.026 mM for N-oxalylglycine (pH 7.2, 21°C); 0.03 mM for succinate (pH 7.2, 21°C); 0.347 mM for Pyridine 2,4-dicarboxylate (pH 7.2, 21°C); 0.628 mM for citrate (pH 7.2, 21°C)
Function: metabolism (N6-methylation of adenosine is the most ubiquitous and abundant modification of nucleoside in eukaryotic mRNA and long non-coding RNA. This modification plays an essential role in the regulation of mRNA translation and RNA metabolism)
Variants: 269A/Q271A (double mutation shows no impact on the repair efficiency of Alkbh5); F232A/F234A (mutant exhibits 41% activity toward m6A-containing ssDNA); F232D/Q233D/F234E (the mutant enzyme displays a severe loss of activity, demonstrating only 13.5% of wild-type activity); K231A/K235A (double mutation shows no impact on the repair capacity of Alkbh5); K231E/K235E (double mutation shows no impact on the repair capacity of Alkbh5); Q146A/K147A/R148A (mutant retains 44% of the wild-type activity); R269E/Q271E (mutant with greatly reduced catalytic activity to 50%)
pH optimum: 7.2 (assay at)
Temperature optimum: 21 °C (assay at)
Crystal structure: crystallizations are performed at 24 and 4°C using both the hanging drop and sitting drop vapor diffusion methods. Five high resolution crystal structures of the catalytic core of Alkbh5 in complex with different ligands. These findings provide a structural basis for understanding the substrate recognition specificity of Alkbh5 and offer a foundation for selective drug design against AlkB members
Cloning: mutants of human Alkbh5 are amplified by PCR and subcloned into a modified pET-28a (Novagen) vector encoding a tobacco etch virus protease recognition site. The final clones are verified by DNA sequencing. All of the recombinant plasmids are transformed into Escherichia coli strain BL21(DE3)
Names used: ALKBH5

Xu, C.; Liu, K.; Tempel, W.; Demetriades, M.; Aik, W.; Schofield, C.J.; Min, J. Structures of human ALKBH5 demethylase reveal a unique binding mode for specific single-stranded N6-methyladenosine RNA demethylation (2014), J. Biol. Chem., 289, 17299-17311.
Organisms: Homo sapiens
Protein: ALKBH5 (Q6P6C2)
Substrates and products: N6-methyladenine in mRNA + 2-oxoglutarate + O2 -> adenine in mRNA + formaldehyde + succinate + CO2 (the ALKBH5 catalytic domain (residues 74294) is active and can demethylate ssDNA and ssRNA with similar activity); N6-methyladenine in single-stranded DNA + 2-oxoglutarate + O2 -> adenine in single-stranded DNA + formaldehyde + succinate + CO2 (the ALKBH5 catalytic domain (residues 74294) is active and can demethylate ssDNA and ssRNA with similar activity. m6A ssDNA may not be a physiologically relevant ALKBH5 substrate)
Metals and ions: Fe2+ (the enzyme requires binding of the cosubstrate 2-oxoglutarate and Fe2+ for catalysis); Mn2+ (the enzyme requires binding of the cosubstrate 2-oxoglutarate and Fe2+ for catalysis. In the crystallization trial, Fe2+ is replaced with Mn2+ to obtain a catalytically inactive form of the enzyme)
Inhibitors (-): citrate (modest inhibitor)
IC50: 0.488 mM for citrate (pH 7.5, 21°C)
Variants: E153A (mutant enzyme displays activity similar to wild type); R130A (no detectable activity toward m6A RNA); Y139A (no detectable activity toward m6A RNA)
pH optimum: 7.5 (assay at)
Temperature optimum: 21 °C (assay at)
Crystal structure: hanging drop vapor diffusion method at 18 °C. The ALKBH52-oxoglutarate-Mn2+ is crystallized in a buffer containing 0.2 M ammonium dihydrogen phosphate, 20% PEG 3350. The ALKBH5 is crystallized with citrate in a buffer containing ammonium citrate, 20% PEG 3350. Before flashfreezing crystals in liquid nitrogen, crystals are soaked in a cryoprotectant consisting mother liquor plus 12% glycerol
Cloning: the human ALKBH5 catalytic AlkB domain (residues 74294) is subcloned into pET28a-MHL vector and expressed. The cloned vector is transformed into Escherichia coli BL21-V2R-pRARE2. Recombinant protein is produced at 16°C as an N-terminal His-tagged protein
Names used: ALKBH5 demethylase

Li, F.; Kennedy, S.; Hajian, T.; Gibson, E.; Seitova, A.; Xu, C.; Arrowsmith, C.H.; Vedadi, M. A Radioactivity-based assay for screening human m6A-RNA methyltransferase, METTL3-METTL14 complex, and demethylase ALKBH5 (2016), J. Biomol. Screen., 21, 290-297.
Organisms: Homo sapiens
Natural substrates and products: N6-methyladenine in mRNA + 2-oxoglutarate + O2 -> adenine in mRNA + formaldehyde + succinate + CO2
Substrates and products: 5'-UACACUCGAUCUGG(m6A)CUAAAGCUGCUC-3'-biotin + 2-oxoglutarate + O2 -> 5'-UACACUCGAUCUGGCUAAAGCUGCUC-3'-biotin + formaldehyde + succinate + CO2
Metals and ions: Fe2+ (dependent on, 0.02 mM Fe2+ used in assay conditions)
Inhibitors (-): dithiothreitol; IOX1 (competitive inhibition); the presence of S-adenosyl-L-homocysteine, NaCl, MgCl2, dimethylsulfoxide, and Triton X-100 does not influence enzyme activity
KM: 0.000192 mM for 5'-UACACUCGAUCUGG(m6A)CUAAAGCUGCUC-3'-biotin (at pH 8.0 and 37°C); 0.0025 mM for 2-oxoglutarate (at pH 8.0 and 37°C)
kcat: 0.3 s-1 for 2-oxoglutarate (at pH 8.0 and 37°C)
kcat/KM: 120 mM-1 s-1 for 2-oxoglutarate (at pH 8.0 and 37°C)
pH optimum: 7-7.5
Cloning: expressed in Escherichia coli BL21(DE3) cells
Purification: DE52 column chromatography, Ni-NTA column chromatography, and Superdex 200 gel filtration
Names used: ALKBH5; m6A-RNA demethylase

Shen, F.; Huang, W.; Huang, J.T.; Xiong, J.; Yang, Y.; Wu, K.; Jia, G.F.; Chen, J.; Feng, Y.Q.; Yuan, B.F.; Liu, S.M. Decreased N6-methyladenosine in peripheral blood RNA from diabetic patients is associated with FTO expression rather than ALKBH5 (2015), J. Clin. Endocrinol. Metab., 100, E148-E154.
Organisms: Homo sapiens
Natural substrates and products: N6-methyladenine in mRNA + 2-oxoglutarate + O2 -> adenine in mRNA + formaldehyde + succinate + CO2
Source tissue: blood
Names used: AlkB homolog 5; ALKBH5

Zheng, G. Dahl, J.A.; Niu, Y.; Fedorcsak, P.; Huang, C.M.; Li, C.J.; Vagbo, C.B.; Shi, Y.; Wang, W.L.; Song, S.H.; Lu, Z.; Bosmans, R.P.; Dai, Q.; Hao, Y.J.; Yang, X.; Zhao, W.M.; Tong, W.M.; Wang, X.J.; Bogdan, F.; Furu, K.; Fu, Y.; Jia, G.; Zhao, X.; Liu, J.; Krokan, H.E.; Klungland, A.; Yang, Y.G.; He, C.: ALKBH5 is a mammalian RNA demethylase that impacts RNA metabolism and mouse fertility (2013), Mol. Cell, 49, 18-29.
Organisms: Homo sapiens, Mus musculus
Protein: ALKBH5 (Q6P6C2) [Homo sapiens]; Alkbh5 (Q3TSG4) [Mus musculus]
Natural substrates and products: N6-methyladenine in mRNA + 2-oxoglutarate + O2 -> adenine in mRNA + formaldehyde + succinate + CO2 [Homo sapiens, Mus musculus]
Function: malfunction (Alkbh5-deficient male mice have increased m6A in mRNA and are characterized by impaired fertility resulting from apoptosis that affects meiotic metaphase stage spermatocytes) [Homo sapiens, Mus musculus]
Localisation: nucleus (localised in nuclear speckles, which are subnuclear structures that are enriched in pre-messenger RNA splicing factors) [Homo sapiens, Mus musculus]
Source tissue: HeLa cell [Homo sapiens]
Variants: H204A (inactive mutant enzyme) [Homo sapiens]; H266A (activity is significantly compromised) [Homo sapiens]
Cloning: expression in the BL21 (DE3) Escherichia coli strain [Homo sapiens]
Names used: ALKBH5 [Homo sapiens, Mus musculus]

Jia, G.; Fu, Y.; Zhao, X.; Dai, Q.; Zheng, G.; Yang, Y.; Yi, C.; Lindahl, T.; Pan, T.; Yang, Y.G.; He, C. N6-methyladenosine in nuclear RNA is a major substrate of the obesity-associated FTO (2011), Nat. Chem. Biol., 7, 885-887.
Organisms: Homo sapiens
Protein: FTO (Q9C0B1)
Natural substrates and products: N6-methyladenine in mRNA + 2-oxoglutarate + O2 -> adenine in mRNA + formaldehyde + succinate + CO2 (m6A in nuclear RNA is the physiological substrate of the enzyme)
Substrates and products: negligible activity with m6A-containing dsDNA and dsRNA. Treatment with one molar equivalent of enzyme at 16°C overnight results in a demethylation yield of 40% for dsDNA and 24% for dsRNA, respectively; N6-methyladenine in mRNA + 2-oxoglutarate + O2 -> adenine in mRNA + formaldehyde + succinate + CO2 (15-mer m6A-containing ssRNA or 15-mer m3U-containing ssRNA. Over 50-fold preference of the enzyme for m6A (at pH 7.0) over m3U (qat pH 6.0))
Localisation: nucleus (localised in nuclear speckles, which are subnuclear structures that are enriched in pre-messenger RNA splicing factors)
Variants: H231A/D233A (mutant completely loses m6A demethylation activity); R316Q (mutation abolishes 80% of the wild-type activity towards m6A demethylation in vitro); R316Q/R322Q (mutant completely loses m6A demethylation activity)
pH optimum: 7 (assay at)
Temperature optimum: 20 °C (assay at)
Names used: fat mass and obesity-associated protein; FTO

Han, Z.; Niu, T.; Chang, J.; Lei, X.; Zhao, M.; Wang, Q.; Cheng, W.; Wang, J.; Feng, Y.; Chai, J. Crystal structure of the FTO protein reveals basis for its substrate specificity (2010), Nature, 464, 1205-1209.
Organisms: Homo sapiens
Protein: FTO (Q9C0B1)
Crystal structure: hanging-drop vapour-diffusion method, crystal structure of FTO in complex with the mononucleotide 3-methylthymine
Cloning: Wild-type and various mutant enzymes cloned into pET-15b are expressed in Escherichia coli strain BL21
Names used: FTO

Huang, Y.; Yan, J.; Li, Q.; Li, J.; Gong, S.; Zhou, H.; Gan, J.; Jiang, H.; Jia, G.F.; Luo, C.; Yang, C.G. Meclofenamic acid selectively inhibits FTO demethylation of m6A over ALKBH5 (2015), Nucleic Acids Res., 43, 373-384.
Organisms: Homo sapiens
Protein: ALKBH5 (Q6P6C2)
Natural substrates and products: N6-methyladenine in mRNA + 2-oxoglutarate + O2 -> adenine in mRNA + formaldehyde + succinate + CO2
Substrates and products: 5'-CUCGAUACG(m6A)UCCGGUCAAA-3' + 2-oxoglutarate + O2 -> 5'-CUCGAUACGAUCCGGUCAAA-3' + formaldehyde + succinate + CO2
Metals and ions: Fe2+ (required)
Inhibitors (-): not inhibited by meclofenamic acid
Localisation: nucleus
Names used: ALKBH5

Zhang, C.; Samanta, D.; Lu, H.; Bullen, J.W.; Zhang, H.; Chen, I.; He, X.; Semenza, G.L. Hypoxia induces the breast cancer stem cell phenotype by HIF-dependent and ALKBH5-mediated m6A-demethylation of NANOG mRNA (2016), Proc. Natl. Acad. Sci. USA, 113, E2047-E2056.
Organisms: Homo sapiens
Natural substrates and products: N6-methyladenine in NANOG mRNA + 2-oxoglutarate + O2 -> adenine in NANOG mRNA + formaldehyde + succinate + CO2
Function: malfunction (enzyme knockdown in MDAMB-231 human breast cancer cells significantly reduces their capacity for tumor initiation as a result of reduced numbers of breast cancer stem cells); metabolism (the enzyme enhances NANOG mRNA stability by catalyzing m6A demethylation); physiological function (enzyme expression promotes m6A RNA demethylation in hypoxic breast cancer cells)
Expression: up-regulated (ALKBH5 mRNA levels are significantly increased under hypoxic conditions by greater than 1.6fold in SUM-159 and MDA-MB-435 cells and greater than 2fold in MDA-MB-231 and MCF-7 cells)
Source tissue: breast cancer cell; MCF-7 cell; MDA-MB-231 cell; MDA-MB-435 cell; SUM-159PT cell
Names used: AlkB homolog 5; ALKBH5

Zou, S.; Toh, J.D.; Wong, K.H.; Gao, Y.G.; Hong, W.; Woon, E.C. N6-methyladenosine: a conformational marker that regulates the substrate specificity of human demethylases FTO and ALKBH5 (2016), Sci. Rep., 6, 25677.
Organisms: Homo sapiens
Natural substrates and products: N6-methyladenine in mRNA + 2-oxoglutarate + O2 -> adenine in mRNA + formaldehyde + succinate + CO2
Substrates and products: CCCC(m6A)CCCCCCCCC + 2-oxoglutarate + O2 -> ? + formaldehyde + succinate + CO2 (30% demethylation); GA(m6A)CA + 2-oxoglutarate + O2 -> GAACA + formaldehyde + succinate + CO2 (39% demethylation); GCGG(m6A)CUCCAGAUG + 2-oxoglutarate + O2 -> GCGGACUCCAGAUG + formaldehyde + succinate + CO2 (31% demethylation); GG(m6A)CU + 2-oxoglutarate + O2 -> GGACU + formaldehyde + succinate + CO2 (37% demethylation)
KM: 1.755 mM for GCGG(m6A)CUCCAGAUG (at pH 7.4 and 37°C); 2.251 mM for GA(m6A)CA (at pH 7.4 and 37°C); 2.334 mM for GG(m6A)CU (at pH 7.4 and 37°C); 2.583 mM for CCCC(m6A)CCCCCCCCC (at pH 7.4 and 37°C)
kcat: 0.0023 s-1 for GG(m6A)CU (at pH 7.4 and 37°C); 0.0023 s-1 for CCCC(m6A)CCCCCCCCC (at pH 7.4 and 37°C); 0.0027 s-1 for GA(m6A)CA (at pH 7.4 and 37°C); 0.0029 s-1 for GCGG(m6A)CUCCAGAUG (at pH 7.4 and 37°C)
kcat/KM: 0.88 mM-1 s-1 for CCCC(m6A)CCCCCCCCC (at pH 7.4 and 37°C); 1 mM-1 s-1 for GG(m6A)CU (at pH 7.4 and 37°C); 1.2 mM-1 s-1 for GA(m6A)CA (at pH 7.4 and 37°C); 1.6 mM-1 s-1 for GCGG(m6A)CUCCAGAUG (at pH 7.4 and 37°C)
Cloning: expressed in Escherichia coli BL21(DE3) Rosetta cells
Purification: Ni affinity column chromatography, HiTrap Q column chromatography, and Superdex 75 gel filtration
Names used: ALKBH5

Chandola, U.; Das, R.; Panda, B. Role of the N6-methyladenosine RNA mark in gene regulation and its implications on development and disease (2015), Brief. Funct. Genomics, 14, 169-179 .
Organisms: Homo sapiens
Natural substrates and products: N6-methyladenine in mRNA + 2-oxoglutarate + O2 -> adenine in mRNA + formaldehyde + succinate + CO2
Localisation: nucleus
Names used: ALKBH5; FTO; m6A RNA demethylase

Liu, K.; Ding, Y.; Ye, W.; Liu, Y.; Yang, J.; Liu, J.; Qi, C. Structural and functional characterization of the proteins responsible for N6-methyladenosine modification and recognition (2015), Curr. Protein Pept. Sci., 17, 306-318 .
Organisms: Homo sapiens
Natural substrates and products: N6-methyladenine in mRNA + 2-oxoglutarate + O2 -> adenine in mRNA + formaldehyde + succinate + CO2
Inhibitors (-): citrate; IOX3 (i.e. N-[(1-CHLORO-4-hydroxyisoquinolin-3-yl)carbonyl]glycine); pyridine-2,4-dicarboxylic acid
Source tissue: lung; ovary; pancreas; spleen; testis
Names used: AlkB homolog 5; ALKBH5

Ye, F.; Zhang, L.; Jin, L.; Zheng, M.; Jiang, H.; Luo, C. Repair of methyl lesions in RNA by oxidative demethylation (2014), MedChemComm, 5, 1797-1803 .
Organisms: Homo sapiens
Natural substrates and products: N6-methyladenine in mRNA + 2-oxoglutarate + O2 -> adenine in mRNA + formaldehyde + succinate + CO2
Metals and ions: Fe2+ (required)
Inhibitors (-): citrate (modest inhibitor of ALKHB5); Rhein (inhibitor of FTO)
Function: physiological function (the enzyme FTO plays a role in human obesity and energy utilization. FTO is involved in various diseases including cardiovascular diseases,Alzheimer's disease, type II diabetes, breast cancer, and end-stage renal disease. The enzyme ALKHB5 is involoved in sperm development)
Names used: ALKBH5; FTO; m6A RNA demethylase

Bartosovic, M.; Molares, H.C.; Gregorova, P.; Hrossova, D.; Kudla, G.; Vanacova, S. N6-methyladenosine demethylase FTO targets pre-mRNAs and regulates alternative splicing and 3-end processing (2017), Nucleic Acids Res., 45, 11356-11370 .
Organisms: Homo sapiens
Natural substrates and products: the enzyme binds preferentially to pre-mRNAs in intronic regions, in the proximity of alternatively spliced exons and poly(A) sites; N6-methyladenine in mRNA + 2-oxoglutarate + O2 -> adenine in mRNA + formaldehyde + succinate + CO2
Function: physiological function (the enzyme triggers inclusion of alternatively spliced exons and regulates expression of last exons)
Localisation: nucleus
Source tissue: HEK-293T cell
Variants: H231A/D233A (inactive)
Names used: FTO; m6A mRNA demethylase; N6-methyladenosine demethylase

Berulava, T.; Rahmann, S.; Rademacher, K.; Klein-Hitpass, L.; Horsthemke, B. N6-adenosine methylation in miRNAs (2015), PLoS ONE, 10, e0118438 .
Organisms: Homo sapiens
Natural substrates and products: N6-methyladenine in mRNA + 2-oxoglutarate + O2 -> adenine in mRNA + formaldehyde + succinate + CO2
Source tissue: FTO1C1 cell; FTO2D4 cell; FTO3C3 cell; HEK-293T cell
Subunits: x * 55000, SDS-PAGE
Names used: FTO; m6A RNA demethylase

Yang, Y.; Huang, W.; Huang, J.T.; Shen, F.; Xiong, J.; Yuan, E.F.; Qin, S.S.; Zhang, M.; Feng, Y.Q.; Yuan, B.F.; Liu, S.M. Increased N6-methyladenosine in human sperm RNA as a risk factor for asthenozoospermia (2016), Sci. Rep., 6, 24345 .
Organisms: Homo sapiens
Natural substrates and products: N6-methyladenine in mRNA + 2-oxoglutarate + O2 -> adenine in mRNA + formaldehyde + succinate + CO2
Source tissue: sperm
Names used: ALKBH5; FTO; m6A RNA demethylase

Selberg, S.; Seli, N.; Kankuri, E.; Karelson, M. Rational design of novel anticancer small-molecule RNA m6A demethylase ALKBH5 inhibitors (2021), ACS Omega, 6, 13310-13320 .
Organisms: Homo sapiens
Protein: ALKBH5 (Q6P6C2)
Inhibitors (-): 2-[(1-hydroxy-2-oxo-2-phenylethyl)sulfanyl]acetic acid cell proliferation of cell lines HL-60, CCRF-CEM, and K562 is suppressed at low micromolar concentrations. The effect is low or negligible in Jurkat cells and glioblastoma cell line A-172; 4-[[(furan-2-yl)methyl]amino]-1,2-diazinane-3,6-dione cell proliferation of cell lines HL-60, CCRF-CEM, and K562 is suppressed at low micromolar concentrations. The effect is low or negligible in Jurkat cells and glioblastoma cell line A-172
Source tissue: CCRF-CEM cell; HL-60 cell; K-562 cell
IC50 (mM): 0.00084 pH not specified in the publication, temperature not specified in the publication Homo sapiens 2-[(1-hydroxy-2-oxo-2-phenylethyl)sulfanyl]acetic acid 0.00179 pH not specified in the publication, temperature not specified in the publication Homo sapiens 4-[[(furan-2-yl)methyl]amino]-1,2-diazinane-3,6-dione

Zhang, Y.; Li, Q.N.; Zhou, K.; Xu, Q.; Zhang, C.Y. Identification of specific N6-methyladenosine RNA demethylase FTO inhibitors by single-quantum-dot-based FRET nanosensors (2020), Anal. Chem., 92, 13936-13944 .
Organisms: Homo sapiens
Protein: ALKBH5 (Q6P6C2), FTO (Q9C0B1)
Substrates and products: biotin-AAGCTCCCATGTTAGGm6ATCAGTGTCTCGAG-biotin + 2-oxoglutarate + O2 -> biotin-AAGCTCCCATGTTAGGATCAGTGTCTCGAG-biotin + formaldehyde + succinate + CO2; CATGTTAGGATCAGTG + 2-oxoglutarate + O2 -> CATGTTAGGm6ATCAGTG + formaldehyde + succinate + CO2
Inhibitors (-): diacerein not inhibitiory to isoform ALKBH5; not inhibitiory: rhein, diacerein; Plumbagin; Rhein not inhibitiory to isoform ALKBH5
Source tissue: HeLa cell
Application: analysis development of a single-quantum-dot-based fluorescence resonance energy transfer (FRET) sensor for the identification of specific FTO demethylase inhibitors. The FTO-mediated demethylation of m6A can induce the cleavage of demethylated DNA to generate the biotinylated DNA fragments, which may function as capture probes to assemble the Cy5-labeled reporter probes onto the quantum dot surface, enabling the occurrence of FRET between the quantum dot and Cy5
Names used: fat mass and obesity-associated enzyme; FTO
IC50 (mM): 0.00109 pH 7.5, 30°C Homo sapiens Plumbagin 0.00151 pH 7.5, 30°C Homo sapiens diacerein 0.00163 pH 7.5, 30°C Homo sapiens Plumbagin 0.00166 pH 7.5, 30°C Homo sapiens Rhein

Xie, L.J.; Yang, X.T.; Wang, R.L.; Cheng, H.P.; Li, Z.Y.; Liu, L.; Mao, L.; Wang, M.; Cheng, L. Identification of flavin mononucleotide as a cell-active artificial N6-methyladenosine RNA demethylase (2019), Angew. Chem. Int. Ed. Engl., 58, 5028-5032 .
Organisms: synthetic construct
Substrates and products: 5'-AUUCUCAm6AC-3' + 2-oxoglutarate + O2 -> 5'-AUUCUCAAC-3' + formaldehyde + succinate + CO2 (ssRNA substrate); 5'-CUGGm6ACUGG-3' + 2-oxoglutarate + O2 -> 5'-CUGGACUGG-3' + formaldehyde + succinate + CO2 (ssRNA substrate); 5'-m6ACUGACUAG-3' + 2-oxoglutarate + O2 -> 5'-m6ACUGACUAG-3' + formaldehyde + succinate + CO2 (ssRNA substrate); poor substrates: N1-methyladenosine, O2'-methyladenosine, 5-methylcytosine, and 5-methyluridine; N6,N6-dimethyladenosine + 2 2-oxoglutarate + 2 O2 -> adenosine + 2 formaldehyde + 2 succinate + 2 CO2; N6-methyladenine + 2-oxoglutarate + O2 -> adenine + formaldehyde + succinate + CO2; N6-methyladenine in RNA + 2-oxoglutarate + O2 -> adenine in RNA + formaldehyde + succinate + CO2; N6-methyladenosine + 2-oxoglutarate + O2 -> adenosine + formaldehyde + succinate + CO2
Function: metabolism (during the reaction, the hv-excited FMN abstracts one electron and one proton from N6-methyl in m6A, probably via a proton-coupled electron transfer pathway, to give the deprotonated amine radical cation and the semiquinone radical of FMNH. A second proton-coupled electron transfer then leads to the formation of the corresponding imine with the concomitant reduction of the FMNH radical to FMNH2. The N,O-hemiacetal hm6A is formed from the hydration of II[4a,b] and it quickly oxidizes to N6-formyladenosine, followed by water-assisted decomposition to yield the adenosine and formic acid. Alternatively, a direct loss of formaldehyde from N6-formyladenosine would also afford adenosine); physiological function (flavin mononucleotide functions as an artificial m6A demethylase. FMN mediates substantial photochemical demethylation of m6A residues of RNA in live cells)
Application: synthesis (visible-light-induced oxidation of m6ARNA is performed in live cells under atmospheric O2 by applying the metabolite flavin mononucleotide (FMN) as an efficient photosensitizer)

BRENDA reference 764074
Organisms: Homo sapiens
Protein: FTO (Q9C0B1)
Function: physiological function (FTO loss-of-function mutations reduce the proliferation rate of cancer cells. FTO knockdown also inhibits the colony formation ability of lung cancer cells. FTO knockdown reduces lung cancer cells growth in vivo. FTO decreases the m6A level and increases mRNA stability of ubiquitin-specific protease (USP7), which relies on the demethylase activity of FTO)
Application: medicine (FTO mRNA and protein levels are overexpressed in non-small cell lung cancer tissues and cell lines, associated with a reduced m6A content. FTO loss-of-function mutations reduce the proliferation rate of cancer cells. FTO knockdown also inhibits the colony formation ability of lung cancer cells. FTO knockdown reduces lung cancer cells growth in vivo. FTO decreases the m6A level and increases mRNA stability of ubiquitin-specific protease (USP7), which relies on the demethylase activity of FTO. USP7 mRNA level is overexpressed in human lung cancer tissues and USP7 expression was positively correlated with FTO mRNA level)
Names used: FTO